Pathway figure: Dysregulation of Type 1 Interferon Signaling in Systemic Sclerosis: a Promising Therapeutic Target?
Paper: Dysregulation of Type 1 Interferon Signaling in Systemic Sclerosis: a Promising Therapeutic Target?. Minghua Wu, et al. Curr Treatm Opt Rheumatol. ;7(4):349-360. PMC9187215, F1
Automatic matches of the figure's words to Homo sapiens gene names (unchecked): JAK1, IRF8, TYK2, STAT1, STAT2, IRF9, IRF5, IRF7, SMAD3, SMAD2

Caption: Type I IFN signaling pathway in SSc fibroblast.
